# DNA replication and repair protein RecF
KEGG ortholog K03629
Symbol: recF

[Pathways]
  Homologous recombination (map03440)

[Functional classification]
  KEGG Orthology (KO) > Brite Hierarchies > Protein families: genetic information processing > DNA repair and recombination proteins
  DNA repair and recombination proteins > Prokaryotic type > DSBR (double strand breaks repair) > HR (homologous recombination) > RecFOR pathway proteins

[Genes in model organisms]
  Escherichia coli K-12 MG1655: recF
  Bacillus subtilis subsp. subtilis 168: recF
  Mycobacterium tuberculosis H37Rv: recF
  Pseudomonas aeruginosa PAO1: recF
  Synechocystis sp. PCC 6803: recF

[Cross-references]
  COG: COG1195

[References]
  Bentchikou E et al. A major role of the RecFOR pathway in DNA double-strand-break repair through ESDSA in Deinococcus radiodurans. PLoS Genet 6:e1000774 (2010) doi:10.1371/journal.pgen.1000774
